Schematic representation of the pathogenetic mechanism of AD copper phenotype
Copper phenotype in Alzheimer’s disease: dissecting the pathway. Rosanna Squitti, et al. Am J Neurodegener Dis. 2013;2(2):46-56. PMC3703119, F5

Schematic representation of the pathogenetic mechanism of AD copper phenotype. Individuals with normal copper metabolism does not develop AD copper phenotype (left). Individuals with significant alteration in copper metabolism develop AD copper phenotype (right).

Automatic matches of the figure's words to Homo sapiens gene names (unchecked): ATP7B, ATOX1, COMMD1
